Regulon: Zur regulon
Species: Bacillus cereus ATCC 14579
Database: RegPrecise 3
Biological process: Zinc homeostasis
Effector: Zinc ion, (Zn2+)
Regulator family: FUR
Regulator locus tag: BC4277
Regulog: Zur - Bacillales
Regulator type: Transcription factor
Regulation mode: repressor
Size: 6 genes in 4 operons
Method: comparative genomics reconstruction; positions are relative to the first gene's start codon

Regulated operons:
Operon znuC-znuB-zur
  Site: TAAATCGGAATCATTCTGAATTA at -39 (score 6)
  znuC (BC4279): Zinc ABC transporter, ATP-binding protein ZnuC
  znuB (BC4278): Zinc ABC transporter, inner membrane permease protein ZnuB
  zur (BC4277): Zinc homeostasis transcriptional regulator Zur, Fur family
Operon yciC
  Sites: TAAATCGTAATCATTATGATTTA at -93 (score 6.9); TAAAACGTAATCATTACGATTTA at -39 (score 7)
  yciC (BC1705): Putative metal chaperone, involved in Zn homeostasis, GTPase of COG0523 family
Operon rpmGA1
  Site: TAAATCGTAATCATTACGTTTTA at -55 (score 7)
  rpmGA1 (BC4339): 50S ribosomal protein L33
Operon BC1926
  Site: TAAATCGTAATTATTACGCTTTG at -68 (score 6.7)
  BC1926: Putative metal chaperone, involved in Zn homeostasis, GTPase of COG0523 family
